# Ppara, peroxisome proliferator activated receptor alpha (Rattus norvegicus)

Lipid-related gene in the LIPID MAPS Proteome Database (LMP012557). Gene ID 25747. UniProt P37230.

Synonyms: PPAR;
Alternate names: peroxisome proliferator-activated receptor alpha; PPAR-alpha; nuclear receptor subfamily 1 group C member 1;
Map Location: 7q34
Summary: nuclear steroid receptor; heterodimerizes with retinoid-X receptor (RXR), and binds to peroxisome proliferator response elements (PPREs) to initiate the transcriptional regulation of target genes [RGD, Feb 2006]
Function: Ligand-activated transcription factor. Key regulator of lipid metabolism. Activated by the endogenous ligand 1-palmitoyl- 2-oleoyl-sn-glycerol-3-phosphocholine (16:0/18:1-GPC). Activated by oleylethanolamide, a naturally occurring lipid that regulates satiety. Receptor for peroxisome proliferators such as hypolipidemic drugs and fatty acids. Regulates the peroxisomal beta-oxidation pathway of fatty acids. Functions as transcription activator for the ACOX1 and P450 genes. Transactivation activity requires heterodimerization with RXRA and is antagonized by NR2C2. May be required for the propagation of clock information to metabolic pathways regulated by PER2 (By similarity)
Ptm: Phosphorylated
Similarity: Belongs to the nuclear hormone receptor family. NR1 subfamily
Similarity: Contains 1 nuclear receptor DNA-binding domain
Subcellular Location: Nucleus.
Subunit: Heterodimer; with RXRA. This heterodimerization is required for DNA binding and transactivation activity. Interacts with NCOA3 coactivator. Interacts with CITED2; the interaction stimulates its transcriptional activity. Also interacts with PPARBP in vitro. Interacts with AKAP13, LPIN1, PRDM16 and coactivator NCOA6. Interacts with ASXL1 AND ASXL2. Interacts with PER2 (By similarity)
Tissue Specificity: Expressed predominantly in liver and kidney.
KEGG pathways: Adipocytokine signaling pathway; cAMP signaling pathway; Hepatitis C; Non-alcoholic fatty liver disease (NAFLD); PPAR signaling pathway
Reactome pathways: Activation of gene expression by SREBF (SREBP); BMAL1:CLOCK,NPAS2 activates circadian gene expression; Circadian Clock; Developmental Biology; Fatty acid, triacylglycerol, and ketone body metabolism; Gene Expression; Generic Transcription Pathway; Metabolism; Metabolism of lipids and lipoproteins; Mitochondrial biogenesis; Nuclear Receptor transcription pathway; Organelle biogenesis and maintenance; PPARA activates gene expression; Regulation of cholesterol biosynthesis by SREBP (SREBF); Regulation of lipid metabolism by Peroxisome proliferator-activated receptor alpha (PPARalpha); REV-ERBA represses gene expression; RORA activates circadian gene expression; Transcriptional activation of mitochondrial biogenesis; Transcriptional regulation of white adipocyte differentiation; YAP1- and WWTR1 (TAZ)-stimulated gene expression
GO function: drug binding (ISS); ligand-activated sequence-specific DNA binding RNA polymerase II transcription factor activity (IMP); lipid binding (ISS); NFAT protein binding (IPI); phosphatase binding (IPI); protein complex binding (IMP); protein domain specific binding (IDA); RNA polymerase II core promoter proximal region sequence-specific DNA binding (IEA); RNA polymerase II core promoter proximal region sequence-specific DNA binding transcription factor activity involved in negative regulation of transcription (IEA); RNA polymerase II core promoter proximal region sequence-specific DNA binding transcription factor activity involved in positive regulation of transcription (IEA); RNA polymerase II transcription factor binding transcription factor activity involved in positive regulation of transcription (IEA); steroid hormone receptor activity (TAS); zinc ion binding (IEA); MDM2/MDM4 family protein binding (IPI)
GO process: behavioral response to nicotine (IDA); circadian regulation of gene expression (ISS); enamel mineralization (IEA); epidermis development (IEA); fatty acid metabolic process (IMP); heart development (IEP); intracellular receptor signaling pathway (IMP); lipoprotein metabolic process (IMP); negative regulation of appetite (ISS); negative regulation of blood pressure (IMP); negative regulation of cholesterol storage (IEA); negative regulation of neuron death (IDA); negative regulation of protein binding (IMP); negative regulation of receptor biosynthetic process (IEA); negative regulation of sequestering of triglyceride (IEA); negative regulation of transcription regulatory region DNA binding (IMP); positive regulation of fatty acid oxidation (IEA); positive regulation of gluconeogenesis (IEA); positive regulation of transcription, DNA-templated (ISS); regulation of cellular ketone metabolic process by positive regulation of transcription from RNA polymerase II promoter (IEA); regulation of circadian rhythm (ISS); regulation of fatty acid metabolic process (TAS); regulation of glycolytic by positive regulation of transcription from RNA polymerase II promoter (IEA); regulation of lipid transport by positive regulation of transcription from RNA polymerase II promoter (IEA); regulation of transcription, DNA-templated (IDA); response to hypoxia (IDA); response to insulin (IMP); wound healing (IEA)
GO component: nucleus (IDA)
Domains: Nuclear hormone receptor, ligand-binding; Nuclear hormone receptor, ligand-binding, core; Peroxisome proliferator-activated receptor; Peroxisome proliferator-activated receptor, alpha; Steroid hormone receptor; Zinc finger, NHR/GATA-type; Zinc finger, nuclear hormone receptor-type